GUP2 (SGD:S000006110)
Organism: Saccharomyces cerevisiae S288C
Type: Gene Ontology causal activity model

Annotated activities:
- GUP2 has acyltransferase activity, transferring groups other than amino-acyl groups [sequence alignment: PMID 10694878]
- GUP2 acts in glycerol transmembrane transport (part of cellular hyperosmotic salinity response) [genetic interaction: PMID 10931309]
Other statements:
- GUP2 (located in endoplasmic reticulum) [high throughput direct assay: PMID 26928762]
- GUP2 (located in membrane) [match to sequence model: PMID 10931309]